Kcnj4: innate immunity interactions
Curated in InnateDB. Organism: Mus musculus.

Kcnj4 interacts with Il16 (physical association). two hybrid, PMID 10479680